Organism: Rattus norvegicus
Source: PhosphoSitePlus kinase-substrate dataset
Notation: residue and position, then seven residues on each side, with modifiable residues in lower case

Substrates (5):
- Oprm1 (opioid receptor, mu 1): S375 QNtREHPsTANTVDR (in vitro, human kinase)
- Rplp2 (ribosomal protein lateral stalk subunit P2): S105 KKEEsEEsDDDMGFG in Ribosomal_60s (in vitro, human kinase); S102 KDEKKEEsEEsDDDM in Ribosomal_60s (in vitro, human kinase)
- Trhr (thyrotropin releasing hormone receptor): S364 IKEsDRFstELDDIt (in vitro, human kinase); S360 NYsVIKEsDRFstEL (in vitro, human kinase); S355 YSVALNYsVIKEsDR (in vitro, human kinase); T365 KEsDRFstELDDItV (in vivo and in vitro, human kinase)
- Tubb5 (tubulin, beta 5 class I): S420 SNMNDLVsEYQQYQD (in vitro, human kinase); T409 GMDEMEFtEAESNMN (in vitro, human kinase)
- Sstr2 (somatostatin receptor 2): T353 DKsRLNEttEtQRtL (in vivo, human kinase); S341 GAEDGERsDsKQDKs (in vivo, human kinase); S343 EDGERsDsKQDKsRL (in vivo, human kinase); T359 EttEtQRtLLNGDLQ (in vivo, human kinase); T356 RLNEttEtQRtLLNG (in vivo, human kinase); T354 KsRLNEttEtQRtLL (in vivo, human kinase)

Kinase: Grk2 (G protein-coupled receptor kinase 2)
